Curated chemical-gene interactions, Comparative Toxicogenomics Database
Organism: Mus musculus

The compound results in decreased activity of protein:
- Atm (PMID 16556909)

Interactions in context:
- the compound inhibits the reaction [INS1 protein results in increased activity of ATM protein] (PMID 20053781)
- [the compound results in decreased activity of ATM protein] inhibits the reaction [Aphidicolin results in increased phosphorylation of TRIM28 protein] (PMID 22003191)
- [the compound results in decreased activity of ATM protein] inhibits the reaction [Aphidicolin results in increased phosphorylation of TRP53 protein] (PMID 22003191)
- [the compound results in decreased activity of ATM protein] inhibits the reaction [Cisplatin results in increased phosphorylation of TRIM28 protein] (PMID 22003191)
- [the compound results in decreased activity of ATM protein] inhibits the reaction [Cisplatin results in increased phosphorylation of TRP53 protein] (PMID 22003191)
- PARP1 protein affects the reaction [the compound results in decreased activity of ATM protein] (PMID 16556909)
- the compound inhibits the reaction [Camptothecin results in increased phosphorylation of CHEK1 protein] (PMID 22403396)
- PARP1 protein affects the susceptibility to the compound (PMID 16556909)
- the compound inhibits the reaction [Camptothecin results in increased expression of RRM2 protein] (PMID 22403396)

Effects on cell and tissue processes:
- the compound promotes the reaction [Carbon Tetrachloride results in increased reactive oxygen species biosynthetic process], in Hep G2 Cells (PMID 36526012)

Compound: 2-morpholin-4-yl-6-thianthren-1-yl-pyran-4-one (MeSH C495818)
